# [Xanthine dehydrogenase]
KEGG compound C03544
Also called: [Xanthine : NAD oxidoreductase]

Reactions
* [Xanthine dehydrogenase] + Glutathione disulfide <=> [Xanthine oxidase] + 2 Glutathione (R04039, EC 1.8.4.7)

Comment
* reduced form of xanthine dehydrogenase/oxidase [EC:1.17.1.4 1.17.3.2]

Cross-references
* PubChem: 6348
